S-adenosylmethioninamine biosynthesis in Clostridium perfringens (strain SM101 / Type A)

Class: Amine and polyamine biosynthesis

Sub-pathway: S-adenosylmethioninamine from S-adenosyl-L-methionine
Step 1 of 1: S-adenosylmethionine decarboxylase proenzyme, gene speD (CPR_0513), UniProt Q0SVK9, EC 4.1.1.50
  S-adenosyl-L-methionine + H(+) = S-adenosyl 3-(methylsulfanyl)propylamine + CO2 [RHEA:15981]
  Cofactors: pyruvate
  Function: Catalyzes the decarboxylation of S-adenosylmethionine to S-adenosylmethioninamine (dcAdoMet), the propylamine donor required for the synthesis of the polyamines spermine and spermidine from the diamine putrescine.
  Evidence for the pathway: by sequence model
